Type: protein
Organism: Homo sapiens

Curated causal relations that act on it:
1. IL10 (Interleukin-10) up-regulates [this protein] by binding.
  Evidence (PMID 10347215; Homo sapiens, macrophage, B-lymphocyte): Functionally active il-10 receptors are composed of two distinct subunits. The il-10 receptor ? Chain is a 110-kda polypeptide that plays the dominant role in mediating high affinity ligand binding and signal transduction. The il-10 receptor ? Subunit (also known as crf2_4) is predicted to be a 40-kda polypeptide that is largely required only for signaling
2. IL10 (Interleukin-10) up-regulates the activity of [this protein] by binding.
  Evidence (PMID 26260587; Homo sapiens, macrophage): IL10 is a classic anti-inflammatory cytokine and its molecular signalling pathway has been well characterized in macrophages and T lymphocytes. Secreted IL10 cytokine binds to the IL10 receptor 1 (IL10R1) on membrane surfaces, and IL10R1 dimerizes with IL10R2 to exert its downstream effects.
3. JAK1 (Tyrosine-protein kinase JAK1) up-regulates the activity of [this protein] by phosphorylation at Tyr496 (PPALAKGyLKQDPLE), Tyr446 (AAVAFQGyLRQTRCA).
  Evidence (PMID 10433356): Binding of IL-10 to the extracellular domain of IL-10R1 activates phosphorylation of the receptor-associated Janus tyrosine kinases, JAK1 and Tyk2. These kinases then phosphorylate specific tyrosine residues (Y446 and Y496) on the intracellular domain of the IL-10R1 chain. Once phosphorylated, these tyrosine residues (and their flanking peptide sequences) serve as temporary docking sites for the latent transcription factor, STAT3 (signal transducer and activator of transcription-3).

Regulated entity: IL10RA
Identifier: Q13651
Protein name: Interleukin-10 receptor subunit alpha